Target: CAMTA2
Organism: Homo sapiens
Identifier: O94983
Protein name: Calmodulin-binding transcription activator 2

Regulation collected from pathway and interaction resources:
- E2F6 (Transcription factor E2F6) induces transcription of CAMTA2 [HTRI, HTRIdb, DoRothEA confidence D; PMID 12909625]
- Binding partners, no direction known: NKX2-5 [HPRD, SPIKE; PMID 16678093, 17145710]

Intercellular roles and location: intracellular, transmembrane